Enzyme: MAP3K7
Organism: Homo sapiens
Modification: phosphorylation
Protein name: Mitogen-activated protein kinase kinase kinase 7

Substrates and sites (the sources may list a subunit or partner of the modifying enzyme):
- ATAT1: Ser237 [PhosphoSite, REACH, SIGNOR; PMID 29703898]
- CDC25C: Ser216 [PhosphoSite, REACH; PMID 32518522]
- E2F1: Ser337 [PhosphoSite, Sparser; PMID 26724859]
- EEF1A1: Thr261 [PhosphoSite]
- EIF4B: Ser230 [PhosphoSite]
- FLNA: Thr1286 [PhosphoSite]
- GAPVD1: Ser1012 [PhosphoSite]; Thr1013 [PhosphoSite]
- HDAC4: Ser246 [HPRD, PhosphoSite, phosphoELM]
- HDAC5: Ser259 [PhosphoSite]; Ser260 [HPRD, PhosphoSite, phosphoELM]
- HDAC7: Ser155 [PhosphoSite, SIGNOR; PMID 16980613]; Ser194 [HPRD, PhosphoSite, phosphoELM]
- HIPK2: Tyr361 [PhosphoSite]
- HNRNPA2B1: Thr176 [PhosphoSite]
- HSP90B1: Thr669 [PhosphoSite]; Ser674 [PhosphoSite]; Thr675 [PhosphoSite]
- IKBKB: Ser177 [HPRD, KEA, PhosphoSite, REACH, RLIMS-P, SIGNOR, Sparser, phosphoELM; PMID 10022904, 10195894, 10779355, 11460167, 9689078, 19217402, 23123196, 24911653, 28159912, 28475177, 29748387, 32019925, 32708302, 33466553, 33469458]; Ser181 [HPRD, KEA, PhosphoSite, REACH, RLIMS-P, SIGNOR, phosphoELM; PMID 10022904, 10195894, 10779355, 11460167, 9689078, 19217402, 24911653, 25195736, 25659581, 32708302, 33469458]
- KSR1: Ser406 [PhosphoSite, SIGNOR; PMID 11741534]
- LDHA: Thr3 [PhosphoSite]
- MAP3K7: Thr178 [PhosphoSite, RLIMS-P, SIGNOR; PMID 20538596, 28106845]; Thr184 [HPRD, KEA, PhosphoSite, SIGNOR, phosphoELM; PMID 10838074, 20538596]; Thr187 [HPRD, KEA, PhosphoSite, REACH, RLIMS-P, SIGNOR, phosphoELM; PMID 10838074, 15590691, 16845370, 18299321, 19675569, 20538596, 21512573, 22307082, 25050617, 26648529, 28106845]; Ser192 [HPRD, KEA, PhosphoSite, RLIMS-P, SIGNOR, phosphoELM; PMID 10702308, 10838074, 20538596, 26189595, 27469142, 28106845]
- PKP2: Ser82 [PhosphoSite]
- POLD2: Thr33 [PhosphoSite]
- PRKAA2: Thr172 [HPRD, PhosphoSite, phosphoELM]
- PTPN3: Ser359 [HPRD, KEA, PhosphoSite, SIGNOR, phosphoELM; PMID 9341175]
- RAB1A: Thr75 [PhosphoSite, SIGNOR; PMID 27482120]
- RAB8A: Thr72 [PhosphoSite, SIGNOR; PMID 32227113]
- RASSF9: Ser284 [REACH, SIGNOR, Sparser; PMID 33717835]
- RBMX: Thr216 [PhosphoSite]
- SMAD3: Ser422 [HPRD, KEA, PhosphoSite, phosphoELM; PMID 9380693]; Ser423 [HPRD, KEA, PhosphoSite, phosphoELM; PMID 9380693]; Ser425 [HPRD, KEA, PhosphoSite, phosphoELM; PMID 9380693]
- STING1: Ser355 [SIGNOR; PMID 37832545]
- TAB1: Ser452 [PhosphoSite, REACH, SIGNOR; PMID 28106845, 22216226]; Ser453 [PhosphoSite, REACH, SIGNOR; PMID 28106845, 33469458, 22216226]; Ser456 [PhosphoSite, REACH, SIGNOR; PMID 28106845, 22216226]; Ser457 [PhosphoSite, REACH, SIGNOR; PMID 28106845, 22216226]
- TNFAIP8L2: Ser3 [PhosphoSite]
- TUBA1B: Thr334 [PhosphoSite]
- TUBB: Thr166 [PhosphoSite]
- YAP1: Ser127 [REACH, SIGNOR, Sparser; PMID 30385786]